3-(O-beta-glucosyl)-2-indolone-3-acetyl-aspartic acid (cpd22037) in ModelSEED biochemistry

formula C20H22N2O12, charge -2, mass 484.0; SMILES O=C([O-])C[C@H](NC(=O)CC1(O[C@@H]2O[C@H](CO)[C@@H](O)[C@H](O)[C@H]2O)C(=O)Nc2ccccc21)C(=O)[O-]; InChIKey ANAVISFXAGVRIA-VSHICFTDSA-L

Synonyms: 3-(O-beta-glucosyl)-(2-oxindol-3-yl)acetyl-L-aspartate; 3-(O-beta-glucosyl)-2-oxindole-3-acetyl-L-aspartate; 3-(O-beta-glucosyl)-2-oxindole-3-acetyl-asp; 3-(O-beta-glucosyl)-2-oxindole-3-acetyl-aspartic acid; 3-(O-beta-glucosyl)-dioxindole-3-acetyl-aspartic acid

MetaCyc 3-O-BETA-GLUCOSYL-2-OXINDOLE-3-ACETYL-

Formed in:
- 3-hydroxy-2-indolone-3-acetyl-aspartic acid => 3-(O-beta-glucosyl)-2-indolone-3-acetyl-aspartic acid (rxn23846)
- UDP-glucose + 3-hydroxy-2-indolone-3-acetyl-aspartic acid <=> UDP + H+ + 3-(O-beta-glucosyl)-2-indolone-3-acetyl-aspartic acid (rxn47166)